SynGO synapse annotation of Bace1
Organism: Mus musculus
Type: Gene Ontology causal activity model
Rationale: Fig. 1: colocalization of BACE1 with synaptophysin at the light microscopic level. Fig. 3: localization of BACE1 at the presynaptic within mossy fiber terminals terminal at the electron microscopic level. Fig. 4: colocalization of BACE1 with synaptophysin around amyloid plaques in 5XFAD transgenic mouse and human AD brains. Note: BACE1 is localized at mossy fiber terminals. Therefore glutamatergic annotation is made. 13/4/2017 Pim -Literal: "In addition, our data suggest that BACE1 is present in vesicles, some in close proximity to synaptic active zones, although the exact identity of BACE1-containing vesicles has yet to be determined.". Experimental description: Experiments in brain slices are from mouse. Fig. 4 shows also a staining of human brain from AD patients. Literal M&M "Animals 5XFAD mice have been described previously [75] and were maintained on a B6/SJL F1 hybrid background. BACE1-/- mice on a C57/B6 background were obtained from Jackson Laboratories (strain #006554). Non-transgenic agematched B6/SJL or C57/B6 mice were used as controls." "Human immunofluorescence confocal microscopy Human AD sections were processed using the same method as mouse, 13/4/2017 Pim - the strongest information is presented in Fig.3 which is on mouse tissue. This I use as the annotated species.
Gene products: Bace1

Annotated activities:
1. activity of Bace1 [confocal microscopy, electron microscopy, immunodetection assay: PMID 23820808]
   occurs in: presynapse (part of hippocampal mossy fiber to CA3 synapse) [PMID 23820808]